Pathway figure: Metabolic pathway of 1,2-DCA degradation
Paper: Evidence of Substantial Carbon Isotope Fractionation among Substrate, Inorganic Carbon, and Biomass during Aerobic Mineralization of 1,2-Dichloroethane by Xanthobacter autotrophicus. D. Hunkeler, et al. Appl Environ Microbiol. 2000 Nov;66(11):4870-4876. PMC92393, F4
